Nucleoside diphosphate kinase B (NME2, UniProt P22392)

Organism: Homo sapiens
Cofactors: Magnesium
EC: 2.7.4.6; 2.7.13.3

Reactions catalysed:
Adenosine triphosphate + Uridine 5'-diphosphate => Adenosine diphosphate + Uridine triphosphate
Adefovir Monophosphate + Adenosine triphosphate => Adefovir Diphosphate  + Adenosine diphosphate
Tenofovir Monophosphate + Adenosine triphosphate => Tenofovir Diphosphate + Adenosine diphosphate
Adefovir Monophosphate => Adefovir Diphosphate 

Function:
Major role in the synthesis of nucleoside triphosphates other than ATP. Negatively regulates Rho activity by interacting with AKAP13/LBC. Acts as a transcriptional activator of the MYC gene; binds DNA non-specifically (PubMed:8392752). Exhibits histidine protein kinase activity.